MMS21 (SGD:S000000745)
GO-CAM causal activity model. Organism: Saccharomyces cerevisiae S288C.

Annotated activities:
- MMS21 has SUMO transferase activity [PMID 31765407]
- MMS21 has SUMO transferase activity; input SNF1 [PMID 24108357]
- MMS21 has SUMO transferase activity; input SMC5; input YKU70 [PMID 15738391]
- MMS21 acts in DNA repair [PMID 15738391]
- MMS21 acts in DNA double-strand break attachment to nuclear envelope [PMID 27056668]
- MMS21 has protein serine/threonine kinase inhibitor activity; input SNF1 [PMID 24108357]
- MMS21 has zinc ion binding [PMID 30358795]
Other statements:
- MMS21 (located in cytoplasm) [PMID 14562095]
- MMS21 (located in nuclear envelope) [PMID 15738391]
- MMS21 (located in nucleus) [PMID 14562095]
- MMS21 (part of Smc5-Smc6 complex) [PMID 15738391]